# Uridine-cytidine kinase-like 1 (UCKL1, UniProt Q9NWZ5)

Organism: Homo sapiens
EC: 2.7.1.48

## Reactions catalysed
Deoxycytidine + Adenosine triphosphate => dCMP + Adenosine diphosphate
Uridine + Adenosine diphosphate => Uridine 5'-monophosphate + Adenosine triphosphate
Uridine + Adenosine triphosphate => Uridine 5'-monophosphate + Adenosine diphosphate
5-Fluorouridine + Adenosine triphosphate => 5-Fluorouridine monophosphate + Adenosine diphosphate

## Function
May contribute to UTP accumulation needed for blast transformation and proliferation.